Regulon: BCY1 regulon
Species: Saccharomyces cerevisiae S288c
Database: YEASTRACT+
Systematic name: YIL033C
Product: cAMP-dependent protein kinase regulatory subunit BCY1
Targets: 4 genes: 0 with DNA binding evidence, 4 with expression evidence, 0 with both
Sign: positive means that the factor raises the gene's expression

Western blot - wt vs TF mutant (indirect evidence; Aranda 2004, PMID 15066780). Strain S288c. Condition: 1 g/L acetaldehyde (1H). Genes positively regulated (4):
HSP30, STR3, MUP3, MET17
